polynucleotide 5'-hydroxyl-kinase
Rhea reaction RHEA:54580

Enzyme classification: EC 2.7.1.78, polynucleotide 5'-hydroxyl-kinase
Equation: a 5'-end dephospho-ribonucleoside-RNA + ATP = a 5'-end 5'-phospho-ribonucleoside-RNA + ADP + H(+)
Left side:
- a 5'-end dephospho-ribonucleoside-RNA: GENERIC:13936; reactive part 5'-end 5'-dephospho ribonucleotide residue (CHEBI:138284)
- ATP [ATP(4−)]: CHEBI:30616; formula C10H12N5O13P3, charge -4; SMILES Nc1ncnc2c1ncn2[C@@H]1O[C@H](COP(=O)([O-])OP(=O)([O-])OP(=O)([O-])[O-])[C@@H](O)[C@H]1O
Right side:
- a 5'-end 5'-phospho-ribonucleoside-RNA: GENERIC:15179; reactive part 5'-end ribonucleotide residue (CHEBI:138282)
- ADP [ADP(3−)]: CHEBI:456216; formula C10H12N5O10P2, charge -3; SMILES Nc1ncnc2c1ncn2[C@@H]1O[C@H](COP(=O)([O-])OP(=O)([O-])[O-])[C@@H](O)[C@H]1O
- H(+) [hydron]: CHEBI:15378; formula H, charge 1; SMILES [H+]
Reaction SMILES (left to right): *O[C@H]1[C@@H](O)[C@H](*)O[C@@H]1CO.NC1=NC=NC2=C1N=CN2[C@@H]1O[C@H](COP(=O)([O-])OP(=O)([O-])OP(=O)([O-])[O-])[C@@H](O)[C@H]1O>>*O[C@H]1[C@@H](O)[C@H](*)O[C@@H]1COP(=O)([O-])[O-].NC1=NC=NC2=C1N=CN2[C@@H]1O[C@H](COP(=O)([O-])OP(=O)([O-])[O-])[C@@H](O)[C@H]1O.[H+]
Status: approved, chemically balanced.
Gene Ontology function: GO:0051736 ATP-dependent polyribonucleotide 5'-hydroxyl-kinase activity

Enzymes curated in Swiss-Prot (18 proteins, 14 organisms):
- Homo sapiens (Human): NOL9, Polynucleotide 5'-hydroxyl-kinase NOL9 (Q5SY16; experimental; PMID:21063389); CLP1, Polyribonucleotide 5'-hydroxyl-kinase Clp1 (Q92989; by sequence model)
- Pyrococcus horikoshii (strain ATCC 700860 / DSM 12428 / JCM 9974 / NBRC 100139 / OT-3): PH0197, Polyribonucleotide 5'-hydroxyl-kinase PH0197 (O57936; experimental; PMID:19299550)
- Bos taurus (Bovine): CLP1, Polyribonucleotide 5'-hydroxyl-kinase Clp1 (A2VE01; by sequence model); NOL9, Polynucleotide 5'-hydroxyl-kinase NOL9 (E1BPN0; by similarity)
- Danio rerio (Zebrafish) (Brachydanio rerio): clp1, Polyribonucleotide 5'-hydroxyl-kinase Clp1 (E7F3I6); nol9, Polynucleotide 5'-hydroxyl-kinase NOL9 (E7F654; by similarity)
- Gallus gallus (Chicken): CLP1, Polyribonucleotide 5'-hydroxyl-kinase Clp1 (Q5ZJL4; by sequence model)
- Macaca fascicularis (Crab-eating macaque) (Cynomolgus monkey): CLP1, Polyribonucleotide 5'-hydroxyl-kinase Clp1 (Q4R7R3; by sequence model)
- Methanocaldococcus jannaschii (strain ATCC 43067 / DSM 2661 / JAL-1 / JCM 10045 / NBRC 100440) (Methanococcus jannaschii): MJ1315, Polyribonucleotide 5'-hydroxyl-kinase MJ1315 (Q58711)
- Mus musculus (Mouse): Nol9, Polynucleotide 5'-hydroxyl-kinase NOL9 (Q3TZX8; by similarity); Clp1, Polyribonucleotide 5'-hydroxyl-kinase Clp1 (Q99LI9; by sequence model)
- Pyrococcus abyssi (strain GE5 / Orsay): PYRAB01840, Polyribonucleotide 5'-hydroxyl-kinase PYRAB01840 (Q9V290)
- Pyrococcus furiosus (strain ATCC 43587 / DSM 3638 / JCM 8422 / Vc1): PF0112, Polyribonucleotide 5'-hydroxyl-kinase PF0112 (Q8U4H6)
- Rattus norvegicus (Rat): Clp1, Polyribonucleotide 5'-hydroxyl-kinase Clp1 (Q5PQL4; by sequence model)
- Thermococcus kodakarensis (strain ATCC BAA-918 / JCM 12380 / KOD1) (Pyrococcus kodakaraensis (strain KOD1)): TK1956, Polyribonucleotide 5'-hydroxyl-kinase TK1956 (Q5JDN6)
- Xenopus laevis (African clawed frog): clp1, Polyribonucleotide 5'-hydroxyl-kinase Clp1 (Q6NS21; by sequence model)
- Xenopus tropicalis (Western clawed frog) (Silurana tropicalis): clp1, Polyribonucleotide 5'-hydroxyl-kinase Clp1 (Q66JK4; by sequence model)

Literature: PMID:4287929, PMID:19299550, PMID:4287930
